One lipid class (a kind of Globoside FucGalGb3Cer), from SwissLipids.
SMILES: [C@@H]1([C@@H]([C@H]([C@@H]([C@H](O1)CO)O[C@H]2[C@@H]([C@H]([C@H]([C@H](O2)CO)O[C@@H]3[C@@H]([C@H]([C@H]([C@H](O3)CO)O)O[C@@H]4[C@@H]([C@H]([C@H]([C@H](O4)CO)O)O)O[C@H]5[C@H]([C@@H]([C@@H]([C@@H](O5)C)O)O)O)O)O)O)O)O)OC[C@@H]([C@@H]([C@@H](CCCCCCCCCCCCCC)O)O)NC(=O)*

This is Globoside FucGalGb3Cer (t18:0).